Pathway figure: Hypothetical model illustrating the molecular basis of insulin-induced metabolic stress in patients with poorly controlled T2D in which both blood glucose and FFA levels are persistently elevated
Paper: Insulin Resistance as a Physiological Defense Against Metabolic Stress: Implications for the Management of Subsets of Type 2 Diabetes. Christopher J. Nolan, et al. Diabetes. 2015 Mar;64(3):673-686. PMC4338588, Figure 1
Automatic matches of the figure's words to Homo sapiens gene names (unchecked): CD36, TG, DYSF

Caption: Hypothetical model illustrating the molecular basis of insulin-induced metabolic stress in patients with poorly controlled T2D in which both blood glucose and FFA levels are persistently elevated. Depicted here is a cell in which (A) IR protects from nutrient overload and metabolic stress by limiting glucose flux into the cell and (B) the IR protection is overridden by a high dose of exogenous insulin therapy, which promotes excess glucose uptake and glucolipotoxicity. Excess glucose supply to the mitochondria results in reducing equivalent overload of the electron transfer chain and enhanced production of ATP and ROS, resulting in oxidative damage. The resulting increased ATP/AMP ratio inhibits AMPK, which has the effect of decreasing FFA oxidation (limiting nutrient detoxification) favoring fat deposition. Enhanced glucose uptake can also result in excessive glycogen deposition and increased activities of the toxic polyol, hexosamine, and AGE formation pathways. Glucose that is metabolized via the anaplerosis pathway can also increase cytosolic acetyl-CoA (AcCoA) and malonyl-CoA (MalCoA). AcCoA and MalCoA are then available for cholesterol and fatty acid synthesis, increasing the lipid load on the cell. MalCoA also inhibits fatty acyl-CoA (FACoA) entry into the mitochondria such that FACoA is more available for synthesis of complex lipids, including glycerolipids (phospholipids, diacylglycerols, and triglycerides) and ceramides. This can result in endoplasmic reticulum stress and the accumulation of lipid droplets (steatosis). Increased ROS production, toxic lipid accumulation, and reduced AMPK activity are factors that also activate the inflammasome contributing to cardiac injury. The overall effect is nutrient overload and metabolic stress causing cell dysfunction or death and cardiac inflammation. CD36, free fatty acid transporter; DAG, diacylglycerols; ER, endoplasmic reticulum; ETC, electron transport chain; GLUT4, facilitative glucose transporter 4; IRc, insulin receptor; MITO DYSF, mitochondrial dysfunction; OXID STRESS, oxidative stress; Pyr, pyruvate; PL, phospholipids; TG, triglycerides; Tx, treatment.
